EC 2.7.1.32: choline kinase (BRENDA) (part 7 of 7)
Reaction: ATP + choline = ADP + phosphocholine

Protein in Culex quinquefasciatus: studied in [Ramabrahmam 1981, Ramabrahamam 1979]
Substrates and products in Culex quinquefasciatus: ATP + choline -> ADP + O-phosphocholine [Ramabrahmam 1981, Ramabrahamam 1979]
Metals and ions in Culex quinquefasciatus: Mg2+ (required) [Ramabrahamam 1979]
Inhibitors (-) in Culex quinquefasciatus: N-Methyl-N,N-diisopropylethanolamine [Ramabrahmam 1981]; N-Methyl-N-isopropylethanolamine [Ramabrahmam 1981]; serine (not) [Ramabrahmam 1981, Ramabrahamam 1979]; ADP [Ramabrahamam 1979]; ethanolamine (no significant effect) [Ramabrahamam 1979]; p-chloromercuribenzoate [Ramabrahamam 1979]
KM in Culex quinquefasciatus: 0.95 mM for ATP [Ramabrahamam 1979]
Localisation in Culex quinquefasciatus: cytosol [Ramabrahamam 1979]; nuclear fraction [Ramabrahamam 1979]
Source tissue in Culex quinquefasciatus: larva [Ramabrahmam 1981, Ramabrahamam 1979]; egg [Ramabrahamam 1979]; whole body [Ramabrahamam 1979]
pH optimum in Culex quinquefasciatus: 8 (2 optima: pH 8.0 and pH 9.0, cytosolic enzyme) [Ramabrahamam 1979]; 9 (2 optima: pH 8.0 and pH 9.0, cytosolic enzyme) [Ramabrahamam 1979]

Protein in Oryctolagus cuniculus: studied in [Haubrich 1973]
Substrates and products in Oryctolagus cuniculus: 2-(dimethylamino)-ethanol + ATP -> ADP + 2-(dimethylamino)-ethyl phosphate [Haubrich 1973]; 2-aminoethanol + ATP -> ADP + 2-aminoethyl phosphate [Haubrich 1973]; 2-methylaminoethanol + ATP -> ADP + 2-methylaminoethyl phosphate [Haubrich 1973]; ATP + choline -> ADP + O-phosphocholine [Haubrich 1973]
Metals and ions in Oryctolagus cuniculus: K+ (KCl activates) [Haubrich 1973]; Mg2+ (10 mM MgSO4 required for maximal activity) [Haubrich 1973]; Na+ (NaCl activates) [Haubrich 1973]
Activators (+) in Oryctolagus cuniculus: Choline esters (activate) [Haubrich 1973]
Inhibitors (-) in Oryctolagus cuniculus: ADP [Haubrich 1973]; AMP [Haubrich 1973]; ATP [Haubrich 1973]; Cytidine diphosphocholine [Haubrich 1973]
KM in Oryctolagus cuniculus: 1.1 mM for ATP [Haubrich 1973]
pH optimum in Oryctolagus cuniculus: 9.5 [Haubrich 1973]

Protein in Phormia regina: studied in [Shelley 1971]
Substrates and products in Phormia regina: 2-(dimethylamino)-ethanol + ATP -> ADP + 2-(dimethylamino)-ethyl phosphate [Shelley 1971]; ATP + choline -> ADP + O-phosphocholine [Shelley 1971]; N,N-dimethylethylcholine + ATP -> ADP + N,N-dimethylethylcholine phosphate [Shelley 1971]; N,N-dimethylisopropylcholine + ATP -> ADP + N,N-dimethylisopropylcholine phosphate [Shelley 1971]; N,N-dimethylpropylcholine + ATP -> ADP + N,N-dimethylpropylcholine phosphate [Shelley 1971]
Inhibitors (-) in Phormia regina: 3-Trimethylammonio-1-propanol [Shelley 1971]; Choline analogues [Shelley 1971]; Cu2+ [Shelley 1971]; Diethylmethylcholine [Shelley 1971]; Triethanolammonio-1-choline [Shelley 1971]
Purification in Phormia regina: partial [Shelley 1971]

Protein in Ricinus communis: studied in [Kinney 1988]
Reaction and mechanism in Ricinus communis: ATP + choline = ADP + phosphocholine (forward reaction: ordered mechanism with MgATP2- binding first, followed by choline) [Kinney 1988]
Substrates and products in Ricinus communis: ATP + choline <=> ADP + O-phosphocholine [Kinney 1988]
Metals and ions in Ricinus communis: Mg2+ (requires free Mg2+ as well as MgATP2-) [Kinney 1988]; Mg2+ (optimal stimulation at 13 mM in the presence of 10 mM ATP) [Kinney 1988]; Mn2+ (cannot substitute for Mg2+) [Kinney 1988]
Inhibitors (-) in Ricinus communis: hemicholinium [Kinney 1988]; MgADP- [Kinney 1988]
Localisation in Ricinus communis: cytoplasm [Kinney 1988]
Source tissue in Ricinus communis: endosperm [Kinney 1988]
pH optimum in Ricinus communis: 6.5 (ADP + O-phosphocholine) [Kinney 1988]; 10 (ATP + choline) [Kinney 1988]

Protein in Phaseolus vulgaris: studied in [Hartmann 1977, Hock 1981]
Natural substrates and products in Phaseolus vulgaris: ATP + choline -> ADP + O-phosphocholine (enzyme of the CDP-choline pathway of lecithin biosynthesis) [Hock 1981]
Substrates and products in Phaseolus vulgaris: ATP + choline -> ADP + O-phosphocholine [Hartmann 1977, Hock 1981]
Activators (+) in Phaseolus vulgaris: 2-Chloroethylammonium chloride (stimulates) [Hartmann 1977]; atropine (stimulates) [Hartmann 1977]; gibberellic acid (stimulates) [Hartmann 1977]
Inhibitors (-) in Phaseolus vulgaris: not: neostigmine [Hartmann 1977]; physostigmine [Hartmann 1977]
Localisation in Phaseolus vulgaris: cytoplasm [Hock 1981]
Source tissue in Phaseolus vulgaris: seedling (hypocotyl hooks) [Hartmann 1977, Hock 1981]
pH range in Phaseolus vulgaris: 7.5-10 [Hartmann 1977]

Protein in Pisum sativum: studied in [Al-Malki 2000]
Substrates and products in Pisum sativum: ATP + choline -> ADP + phosphocholine [Al-Malki 2000]
Metals and ions in Pisum sativum: Mg2+ (required) [Al-Malki 2000]
Inhibitors (-) in Pisum sativum: not: p-chloromercuribenzoate, N-ethylmaleeimide [Al-Malki 2000]; o-phenanthroline [Al-Malki 2000]
KM in Pisum sativum: 0.42 mM for choline [Al-Malki 2000]
Subunits in Pisum sativum: x * 44000, SDS-PAGE [Al-Malki 2000]
Molecular weight in Pisum sativum: 44000 Da (x * 44000, SDS-PAGE) [Al-Malki 2000]
pH optimum in Pisum sativum: 8.7 [Al-Malki 2000]
Purification in Pisum sativum: partial [Al-Malki 2000]

Protein in Schizosaccharomyces pombe: studied in [Janardhan 2006]
Substrates and products in Schizosaccharomyces pombe: ATP + choline -> ADP + O-phosphocholine [Janardhan 2006]
Cofactors in Schizosaccharomyces pombe: ATP [Janardhan 2006]
Metals and ions in Schizosaccharomyces pombe: Ca2+ (required) [Janardhan 2006]; Mg2+ (required) [Janardhan 2006]
Localisation in Schizosaccharomyces pombe: cytosol [Janardhan 2006]
Subunits in Schizosaccharomyces pombe: monomer (1 * 52000) [Janardhan 2006]
Molecular weight in Schizosaccharomyces pombe: 52000 Da (1 * 52000) [Janardhan 2006]
Names used in Schizosaccharomyces pombe: putative choline kinase [Janardhan 2006]

Protein in Chlorocebus aethiops: African green monkey [Ulane 1978]
Reaction and mechanism in Chlorocebus aethiops: ATP + choline = ADP + phosphocholine (choline kinase and ethanolamine kinase activities reside on the same protein and occur at the same active site) [Ulane 1978]
Substrates and products in Chlorocebus aethiops: ATP + choline -> ADP + O-phosphocholine [Ulane 1978]; ethanolamine + ATP -> ADP + ethanolamine phosphate [Ulane 1978]
Inhibitors (-) in Chlorocebus aethiops: ethanolamine (inhibition only at very high concentration, 100-150 mM) [Ulane 1978]; hemicholinium [Ulane 1978]; p-hydroxymercuribenzoate [Ulane 1978]
Source tissue in Chlorocebus aethiops: lung [Ulane 1978]

Protein in Haemophilus influenzae: licA (P14181) [Zimmerman 2019]
Natural substrates and products in Haemophilus influenzae: ATP + choline -> ADP + phosphocholine [Zimmerman 2019]
Metals and ions in Haemophilus influenzae: Mg2+ (required) [Zimmerman 2019]
Function in Haemophilus influenzae: physiological function (choline is not a nutritional requirement, but this pathogen does acquire choline from environmental sources and host cells, and produces phosphocholine which, in turn, are used to decorate lipopolysaccharides (LPS). Modified LPS molecules mediate pathogen-host cell interactions allowing the pathogen to evade the host immune system. Choline kinase (ChoK) plays a role in the growth and pathogenesis for humans of Gram-negative bacterium Haemophilus influenzae) [Zimmerman 2019]
Names used in Haemophilus influenzae: ChoK [Zimmerman 2019]; hChoK [Zimmerman 2019]; LicA [Zimmerman 2019]; protein LicA (UniProt) [Zimmerman 2019]

Protein in Helicobacter pylori: studied in [Sahun-Roncero 2013]
Substrates and products in Helicobacter pylori: ATP + choline -> ADP + phosphocholine [Sahun-Roncero 2013]
Metals and ions in Helicobacter pylori: Mg2+ (required) [Sahun-Roncero 2013]
Inhibitors (-) in Helicobacter pylori: 1-[4-(4-[4-[(6-amino-9H-purin-8-yl)methyl]phenyl]butyl)benzyl]-4-(dimethylamino)pyridinium bromide [Sahun-Roncero 2013]; hemicholinium-3 [Sahun-Roncero 2013]
Names used in Helicobacter pylori: CHOKalpha1 [Sahun-Roncero 2013]; choline kinase alpha1 [Sahun-Roncero 2013]

Protein in Bos taurus: studied in [Infante 1976]
Reaction and mechanism in Bos taurus: ATP + choline = ADP + phosphocholine (choline kinase and ethanolamine kinase activities are mediated by 2 distinct active sites, possibly on a single protein) [Infante 1976]
Substrates and products in Bos taurus: ATP + choline -> ADP + O-phosphocholine [Infante 1976]
Localisation in Bos taurus: cytosol [Infante 1976]
Source tissue in Bos taurus: mammary gland (lactating) [Infante 1976]
pH optimum in Bos taurus: 9.2 [Infante 1976]

Protein in Cyberlindnera jadinii: IFO 0987 [Kariya 1980]
Substrates and products in Cyberlindnera jadinii: ATP + choline -> ADP + O-phosphocholine [Kariya 1980]
pI in Cyberlindnera jadinii: 4.1 (isoelectric disc gel electrophoresis, isoenzyme C) [Kariya 1980]; 5 (isoelectric disc gel electrophoresis, isoenzyme B) [Kariya 1980]

Protein in Histophilus somni: licD (B0URY8) [Elswaifi 2009]
Substrates and products in Histophilus somni: choline + ATP -> phosphorylcholine + ADP [Elswaifi 2009]
Cloning in Histophilus somni: expressed in Escherichia coli BL21DE3pLysS [Elswaifi 2009]
Names used in Histophilus somni: choline kinase [Elswaifi 2009]

Protein in Cavia porcellus: studied in [Upreti 1976]
Reaction and mechanism in Cavia porcellus: ATP + choline = ADP + phosphocholine (choline kinase and ethanolamine kinase are 2 distinct enzymes) [Upreti 1976]
Substrates and products in Cavia porcellus: ATP + choline -> ADP + O-phosphocholine [Upreti 1976]

Protein in Columba livia: pigeon [Upreti 1976]
Reaction and mechanism in Columba livia: ATP + choline = ADP + phosphocholine (choline kinase and ethanolamine kinase are 2 distinct enzymes) [Upreti 1976]
Substrates and products in Columba livia: ATP + choline -> ADP + O-phosphocholine [Upreti 1976]

Protein in Duttaphrynus melanostictus: toad [Upreti 1976]
Reaction and mechanism in Duttaphrynus melanostictus: ATP + choline = ADP + phosphocholine (choline kinase and ethanolamine kinase are 2 distinct enzymes) [Upreti 1976]
Substrates and products in Duttaphrynus melanostictus: ATP + choline -> ADP + O-phosphocholine [Upreti 1976]

Protein in Gallus gallus: chicken [Upreti 1976]
Reaction and mechanism in Gallus gallus: ATP + choline = ADP + phosphocholine (choline kinase and ethanolamine kinase are 2 distinct enzymes) [Upreti 1976]
Substrates and products in Gallus gallus: ATP + choline -> ADP + O-phosphocholine [Upreti 1976]

Protein in Hemidactylus sp.: lizard [Upreti 1976]
Reaction and mechanism in Hemidactylus sp.: ATP + choline = ADP + phosphocholine (choline kinase and ethanolamine kinase are 2 distinct enzymes) [Upreti 1976]
Substrates and products in Hemidactylus sp.: ATP + choline -> ADP + O-phosphocholine [Upreti 1976]

Protein in Heteropneustes fossilis: catfish [Upreti 1976]
Reaction and mechanism in Heteropneustes fossilis: ATP + choline = ADP + phosphocholine (choline kinase and ethanolamine kinase are 2 distinct enzymes) [Upreti 1976]
Substrates and products in Heteropneustes fossilis: ATP + choline -> ADP + O-phosphocholine [Upreti 1976]

Protein in Hoplobatrachus tigerinus: frog [Upreti 1976]
Reaction and mechanism in Hoplobatrachus tigerinus: ATP + choline = ADP + phosphocholine (choline kinase and ethanolamine kinase are 2 distinct enzymes) [Upreti 1976]
Substrates and products in Hoplobatrachus tigerinus: ATP + choline -> ADP + O-phosphocholine [Upreti 1976]

Protein in Arabidopsis thaliana Col-0: At1g74320 (Q8L518), CK1 (Q9M9H6), At4g09760 (Q9SZ92) [Lin 2019]
Natural substrates and products in Arabidopsis thaliana Col-0: ATP + choline -> ADP + phosphocholine [Lin 2019]
Substrates and products in Arabidopsis thaliana Col-0: detection via quantitative TLC [Lin 2019]

Protein in Leishmania infantum JPCM5: LINJ_35_1480 (A4IB50) [Pulido 2017]
Substrates and products in Leishmania infantum JPCM5: ATP + choline -> ADP + O-phosphocholine (the catalytic efficiency (Vmax/Km) using choline as substrate is 2000fold greater than the efficiency using ethanolamine as substrate) [Pulido 2017]; ATP + ethanolamine -> ADP + O-phosphoethanolamine [Pulido 2017]

Protein in Brassica sp.: canola [Menten 1998]
Application in Brassica sp.: biotechnology (enzyme based assay for choline content of feed) [Menten 1998]

Protein in Glycine max: soy bean [Menten 1998]
Application in Glycine max: biotechnology (enzyme based assay for choline content of feed) [Menten 1998]

Protein in Zea mays: studied in [Menten 1998]
Application in Zea mays: biotechnology (enzyme based assay for choline content of feed) [Menten 1998]

Protein in Saccharomyces cerevisiae KS106: studied in [Choi 2005]
Substrates and products in Saccharomyces cerevisiae KS106: ATP + choline -> ADP + O-phosphocholine [Choi 2005]

Protein in Haemophilus influenzae ATCC BAA-255 / Haemophilus influenzae R6: licA (P14181) [Zimmerman 2019]
Natural substrates and products in Haemophilus influenzae ATCC BAA-255 / Haemophilus influenzae R6: ATP + choline -> ADP + phosphocholine [Zimmerman 2019]

Protein in Streptococcus pneumoniae ATCC BAA-255: pck (Q8DPI4) [Zimmerman 2019, Zimmerman 2020]
Natural substrates and products in Streptococcus pneumoniae ATCC BAA-255: ATP + choline -> ADP + phosphocholine [Zimmerman 2019, Zimmerman 2020]

References:
[Upreti 1976] Upreti, R.K.; Sanwal, G.G.; Krishnan, P.S. Likely individuality of the enzymes catalyzing the phosphorylation of choline and ethanolamine (1976), Arch. Biochem. Biophys., 174, 658-665.
[Ramabrahmam 1981] Ramabrahmam, P.; Subrahmanyam, D. Ethanolamine kinase from Culex pipiens fatigans (1981), Arch. Biochem. Biophys., 207, 55-62.
[Infante 1976] Infante, J.P.; Kinsella, J.E. Phospholipid synthesis in mammary tissue. Choline and ethanolamine kinases: kinetic evidence for two discrete active sites (1976), Lipids, 11, 727-735.
[Shelley 1971] Shelley, R.M.; Hodgson, E. Substrate specificity and inhibition of choline and ethanolamine kinases from the fat body of Phormia rigina larvae (1971), Insect Biochem., 1, 149-156.
[Hartmann 1977] Hartmann, E.; Schleicher, W. Isolation and characterization of a choline kinase from Phaseolus vulgaris L. seedlings (1977), Z. Pflanzenphysiol., 83, 69-80.
[Haubrich 1973] Haubrich, D.R. Partial purification and properties of choline kinase (EC 2. 7. 1. 32) from rabbit brain: measurement of acetylcholine (1973), J. Neurochem., 21, 315-328.
[Ramabrahamam 1979] Ramabrahamam, P.; Subrahmanaym, D. Choline kinase of Culex pipiens fatigans (1979), Insect Biochem., 9, 315-321.
[Kinney 1988] Kinney, A.J.; Moore, T.S. Phosphatidylcholine synthesis in castor bean endosperm: characteristics and reversibility of the choline kinase reaction (1988), Arch. Biochem. Biophys., 260, 102-108.
[Hock 1981] Hock, K.; Hartmann, E. Localization of phosphatidylcholine synthesizing enzymes in etiolated bean seedlings (Phaseolus vulgaris L.) (1981), Plant Sci. Lett., 21, 389-396.
[Kariya 1980] Kariya, Y.; Kimura, A.; Aisaka, K.; Tochikura, T. Isolation and purification of choline kinase from Hansenula jadinii (1980), J. Ferment. Technol., 58, 489-492.
[Ulane 1978] Ulane, R.E.; Stephenson, L.L.; Farrell, P.M. Evidence for the existence of a single enzyme catalyzing the phosphorylation of choline and ethanolamine in primate lung (1978), Biochim. Biophys. Acta, 531, 295-300.
[Al-Malki 2000] Al-Malki, A.; Morby, A.; Harwood, J.L. Pea choline kinase: purification, properties and isolation of a cDNA (2000), Biochem. Soc. Trans., 28, 721-723.
[Menten 1998] Menten, J.F.M.; Pesti, G.M. The determination of the choline content of feed ingredients using choline kinase (1998), J. Sci. Food Agric., 78, 395-398.
[Janardhan 2006] Janardhan, S.; Srivani, P.; Sastry, G.N. Choline kinase: an important target for cancer (2006), Curr. Med. Chem., 13, 1169-1186.
[Choi 2005] Choi, M.G.; Kurnov, V.; Kersting, M.C.; Sreenivas, A.; Carman, G.M. Phosphorylation of the yeast choline kinase by protein kinase C. Identification of Ser25 and Ser30 as major sites of phosphorylation (2005), J. Biol. Chem., 280, 26105-26112.
[Elswaifi 2009] Elswaifi, S.F.; St Michael, F.; Sreenivas, A.; Cox, A.; Carman, G.M.; Inzana, T.J. Molecular characterization of phosphorylcholine expression on the lipooligosaccharide of Histophilus somni (2009), Microb. Pathog., 47, 223-230.
[Sahun-Roncero 2013] Sahun-Roncero, M.; Rubio-Ruiz, B.; Saladino, G.; Conejo-Garcia, A.; Espinosa, A.; Velazquez-Campoy, A.; Gervasio, F.L.; Entrena, A.; Hurtado-Guerrero, R. The mechanism of allosteric coupling in choline kinase alpha1 revealed by the action of a rationally designed inhibitor (2013), Angew. Chem. Int. Ed. Engl., 52, 4582-4586.
[Zimmerman 2019] Zimmerman, T.; Lacal, J.C.; Ibrahim, S.A. Choline kinase emerges as a promising drug target in Gram-positive bacteria (2019), Front. Microbiol., 6, 2146 .
[Lin 2019] Lin, Y.C.; Kanehara, K.; Nakamura, Y. Arabidopsis CHOLINE/ETHANOLAMINE KINASE 1 (CEK1) is a primary choline kinase localized at the endoplasmic reticulum (ER) and involved in ER stress tolerance (2019), New Phytol., 223, 1904-1917 .
[Zimmerman 2020] Zimmerman, T.; Chasten, V.; Lacal, J.C.; Ibrahim, S.A. Identification and validation of novel and more effective choline kinase inhibitors against Streptococcus pneumoniae (2020), Sci. Rep., 10, 15418 .
[Pulido 2017] Pulido, S.A.; Nguyen, V.H.; Alzate, J.F.; Cedeno, D.L.; Makurath, M.A.; Rios-Vasquez, A.; Duque-Benitez, S.M.; Jones, M.A.; Robledo, S.M.; Friesen, J.A. Insights into the phosphatidylcholine and phosphatidylethanolamine biosynthetic pathways in Leishmania parasites and characterization of a choline kinase from Leishmania infantum (2017), Comp. Biochem. Physiol. B, 213, 45-54 .